Phospholipid metabolism in Pseudomonas aeruginosa (strain ATCC 15692 / DSM 22644 / CIP 104116 / JCM 14847 / LMG 12228 / 1C / PRS 101 / PAO1)

Class: Lipid metabolism

Member: Phosphate acyltransferase, gene plsX (PA2969), UniProt Q9HZN5, EC 2.3.1.274
  a fatty acyl-[ACP] + phosphate = an acyl phosphate + holo-[ACP] [RHEA:42292]
  Location: Cytoplasm
  Evidence for the pathway: by sequence model
Member: Glycerol-3-phosphate acyltransferase, gene plsY (PA0581), UniProt Q9I5V6, EC 2.3.1.275
  an acyl phosphate + sn-glycerol 3-phosphate = a 1-acyl-sn-glycero-3-phosphate + phosphate [RHEA:34075]
  Location: Cell inner membrane; Multi-pass membrane protein
  Evidence for the pathway: by sequence model
